One-carbon metabolism (1-CM) and pentose phosphate pathway (PPP) at the cross-road between anabolism and redox balance
Signaling Pathways Regulating Redox Balance in Cancer Metabolism. Maria Chiara De Santis, et al. Front Oncol. 2018;8:126. PMC5925761, Figure 1

One-carbon metabolism (1-CM) and pentose phosphate pathway (PPP) at the cross-road between anabolism and redox balance. Simplified scheme of the crosstalk between metabolic and signaling pathways that can occur in cancer cells. Pro-tumorigenic signals are represented in red and anti-tumorigenic in green. Glycolysis regulates both PPP and 1-CM. Serine signaling pathway, once PKM2 activity is inhibited (red light), leads to glycolytic intermediates accumulation hence fueling both PPP and 1-CM. Serine metabolism enzymes bridge the shunt between glycolysis and 1-CM, with specific oncogene upregulating the enzymes involved [i.e., phosphoglycerate dehydrogenase (PGHDH), phosphoserine aminotransferase 1 (PSAT1), phosphoserine phosphatase (PSPH)], leading to serine generation and antioxidant machinery intermediates (cysteine and glutathione). Serine hydroxymethyltransferase (SHMT) mediates the conversion between serine and glycine with the concurrent transformation of tetrahydrofolate (THF) into 5,10-methylenetetrahydrofolate (meTHF). Aldehyde dehydrogenase 1 family member (ALDH1L) mediates the opposite reaction with concurrent generation of NADPH, similarly methylenetetrahydrofolate dehydrogenase (MTHDF) transform meTHF into 10-formyltetrahydrofolate (F-THF) with concurrent generation of nicotinamide adenine dinucleotide phosphate. The main chemotherapy agents are represented in blue. Dehydroepiandrosterone (DHEA), epigallocatechin gallate (EGCG), amino-5-(4-chlorophenyl)-7-(t-butyl)pyrazolo[3,4-d]pyrimidine (PP2), 6-aminonicotinamide (6-AN), and 5-fluorouracil (5-FU).

Candidate Homo sapiens genes, from OCR of the figure and alias matching: PHGDH, ATF4, KRAS, MYC, TIGAR, PSPH, MTHFD2
